Regulon: ThiR regulon
Organism: Haloarcula marismortui ATCC 43049
Source: RegPrecise 3
Regulator type: Transcription factor
Regulation mode: repressor
Size: 6 genes in 4 operons
Method: comparative genomics reconstruction; positions are relative to the first gene's start codon
Biological process: Thiamine transport; Thiamine biosynthesis
Effector: Thiamine phosphate
Regulator family: [Other]
Regulator locus tag: rrnAC1764, rrnAC1777
Regulog: ThiR - Halobacteriales

Regulated operons:
- thiC. Sites: TTATAACTTGGTAGTAT at -29 (score 5.1); GTATAACCTAGTGATTA at -16 (score 4.6). Genes: thiC (rrnAC1182): Thiamin biosynthesis protein ThiC.
- thiR2. Site: ATACAACTTGGTTGTAT at -77 (score 5.4). Genes: thiR2 (rrnAC1764): Predicted thiamin repressor ThiR, Xre family.
- thi4. Site: GTACCACCAAGAGATAT at 2 (score 4.7). Genes: thi4 (rrnAC1782): Thiazole biosynthetic enzyme Thi4.
- tenA1-tenA2-thiV. Site: ATACAACCAAGTTGTAT at -59 (score 5.4). Genes: tenA1 (rrnAC1765): Thiaminase II (EC 3.5.99.2); tenA2 (rrnAC1767): Thiaminase II (EC 3.5.99.2); thiV (rrnAC1769): Predicted thiamin transporter ThiV, SSS family.
